A biochemical reaction

Equation:
Thiamine + Pyridine <=> Heteropyrithiamine + 5-(2-Hydroxyethyl)-4-methylthiazole

Compounds:
  Thiamine (C00378, C12H17N4OS)
  Pyridine (C00747, C5H5N)
  Heteropyrithiamine (C02691, C11H13N4)
  5-(2-Hydroxyethyl)-4-methylthiazole (C04294, C6H9NOS)

Substrate-product pairs:
  Thiamine / 5-(2-Hydroxyethyl)-4-methylthiazole (RC00224)
  Pyridine / Heteropyrithiamine (RC00795)

Pathways:
  Thiamine metabolism (map00730)
  Metabolic pathways (map01100)

The reaction described above: thiamin:beta 2-methyl-4-aminopyrimidine-5-methenyltransferase
KEGG reaction R02863

Enzymes:
  thiamine pyridinylase (EC 2.5.1.2)

Orthologs:
  thiamine pyridinylase (K10811)

Cross-references:
  RHEA: 17700
